Ivabradine
organism not stated, Comparative Toxicogenomics Database, MeSH D000077550

Interactions in context:
- CYP3A4 protein affects the metabolism of Ivabradine (PMID 16988209)
